DYNLT1: pathway-derived functional interactions
Reactome functional interaction network. Organism: Homo sapiens.

- DYNLT1 acts on [activation] BDNF, GIPC1, NGF, NTRK1, NTRK2, RGS19.
- DYNLT1 is functionally linked, without direction, to [same complex, shared input] DYNC1H1, KATNA1, NDEL1, PAFAH1B1.
- DYNLT1 is functionally linked, without direction, to [same reaction] DNM1.